Negative Regulation of CDH1 Gene Transcription

Organism: Homo sapiens
Source: Reactome R-HSA-9764725

Numerous transcription factors have been identified as direct negative regulators of transcription of CDH1 gene (also known as E-cadherin, epithelial cadherin, Cadherin-1, CADH1, or uvomorulin). Only those transcription factors reported to repress CDH1 gene transcription in at least two studies, in at least one directly, have been annotated in this pathway. These include CTBP1 (Cowger et al. 2007, Bruton et al. 2008; Deng et al. 2012; Deng et al. 2014) and CTBP2 (Zhao et al. 2007; Lee et al. 2011), DNTTIP1 (Liu et al. 2021; Wang et al. 2023), FOXQ1 (Zhang et al. 2011, Pei et al. 2015), the polycomb repressor complex PRC2 (EZH2) (Herranz et al. 2008; Oktyabri et al. 2014; Tien et al. 2015; Nolan et al. 2015; Pan et al. 2015; Rajabi et al. 2017), SNAI1 (SNAIL) (Cano et al. 2000; Batlle et al. 2000; Peinado et la. 2004; Herranz et al. 2008; Hou et al. 2010; Dong et al. 2013; Lu et al. 2014; Villarejo et al. 2014; Maturi et al. 2018), SNAI2 (SLUG) (Hajra et al. 2002; Hayashida et al, 2006; Saito et al. 2004; Saito et al, 2006; Ferrari-Amorotti et al. 2013; Villarejo et al. 2014), TCF3 (Cubillo et al. 2013; Zhu et al. 2016; Xu et al. 2021), TCF12 (Lee et al. 2012; Chen et al. 2013), TGIF2 (Hamabe et al. 2014; Yang et al. 2022), TWIST1 (Vesuna et al. 2008, Yang et al. 2012), TWIST2 (Yang et al. 2016, Wang et al. 2021), WT1 (Brett et al. 2013; Wu et al. 2013; Han et al. 2020), ZBTB33 (Jones et al. 2012, Jones et al. 2014), ZEB1 (Kokura et al. 2010; Mazda et al. 2011; Aghdassi et al. 2012; Hou et al. 2016; Sun et al. 2015; Yao et al. 2017; ), ZEB2 (Ghoumid et al. 2013; He et al. 2017), and ZNF217 (Cowger et al. 2007, Nunez et al. 2011, Si et al. 2019).
Transcription factors implicated in direct repression of CDH1 gene transcription by a single study are not shown in the pathway diagram. These include AR (Liu et al. 2008), SOX30 (Han et al. 2019), GATA1 (Li et al. 2015), MIER3 (Huang et al. 2021), TBX3 (Rodriguez et al. 2008), KLF8 (Wang et al. 2007), and GRHL3 (Zhao et al. 2016).
Hepatitis B virus (HBV)-encoded X antigen (HBx) downregulates CDH1 gene transcription by recruiting the SIN3A:HDAC histone deacetylase complex to the Snail-binding sites in the human CDH1 gene promoter (Arzumanyan et al. 2012). Hepatitis C virus (HCV) core protein facilitates binding of SNAI1 to the CDH1 gene promoter and the consequent downregulation of CDH1 gene transcription (Nie et al. 2016). Hexavalent chromium Cr(VI), a carcinogen associated with lung diseases and lung cancer, represses CDH1 gene expression through activation of CDH1 gene repressors such as SNAI1, ZEB1, and KLF8, and enhancing the binding of HDAC1 to the CDH1 gene promoter (Ding et al. 2013).
Downregulation of the CDH1 gene expression is one of the hallmarks of epithelial-to-mesenchymal transition, seen normally during development and wound healing, but also pathologically, during cancer progression (reviewed in Serrano-Gomez et al. 2016). Expression of many negative regulators of the CDH1 gene is controlled by TGF-beta signaling (Peinado et al. 2003; Choi et al. 2007; Vincent et al. 2009; Brandl et al. 2010), prostaglandin E(2) signaling (Dohadwala et al. 2006), WNT signaling (Huang et al. 2008; Khan et al. 2013), and NFκB signaling (Julien et al. 2007; Brandl et al. 2010; Hung et al. 2015).
References, PMID: 28135249, 17563753, 22205962, 25264103, 25726523, 17671186, 34242623, 16707460, 26688070, 25251281, 17525203, 24293287, 26717907, 25617436, 23453623, 24570268, 22562246, 23298185, 16943193, 18829543, 12665527, 30898548, 26842802, 23555842, 30608899, 35292107, 23873099, 26212009, 10655587, 26905733, 35008676, 28785086, 23466526, 21681822, 22974583, 29069783, 11912130, 32892698, 18062917, 33608512, 25870236, 21285253, 26837418, 18321996, 26549030, 34462424, 17546044, 23054398, 22130667, 21908891, 23945386, 23386606, 24280726, 20871592, 15467754, 25670862, 18794357, 21315774, 25313085, 23518002, 22147512, 21081648, 19597490, 17130829, 21983900, 29729076, 10655586, 14673164, 18524818, 24297167, 21706058, 36636625, 26349968, 20501852, 18519590

Parent pathway: Regulation of CDH1 Gene Transcription

Steps, following the curated links (steps without a link are placed after those that make their inputs):

Step 1. MCRIP1 binds CTBP1
Equation: MCRIP1 + CTBP1 homodimer -> MCRIP1:CTBP1
Compartment: nucleoplasm
Negative regulators: p-T,Y MAPK monomers and dimers
MCRIP1 forms a complex with CTBP1. Binding of MCRIP1 to CTBP1 prevents formation of the complex between ZEB1 and CTBP1. Phosphorylation of MCRIP1 by activated MAPKs (ERKs) prevents association of MCRIP1 with CTBP1 (Ichikawa et al. 2015). MCRIP1 is also able to form a complex with CTBP2, but the biological significance of this complex is unknown (Ichikawa et al. 2015). Mouse Mcrip1 and Ctbp1/Ctbp2 were also shown to interact, with Mcrip1 competitively inhibiting binding of other transcription factors to Ctbp1 (Weng et al. 2019).
Where:
  CTBP1 homodimer = complex of 2 CTBP1
  MCRIP1:CTBP1 = complex of MCRIP1, CTBP1 homodimer
  p-T,Y MAPK monomers and dimers = any of p-T,Y MAPK dimers, p-T,Y MAPKs
  p-T,Y MAPK dimers = any of phospho-ERK-1 dimer, p-Y185,Y187 MAPK1 dimer
  phospho-ERK-1 dimer = complex of 2 p-T202,Y204-MAPK3
  p-T202,Y204-MAPK3: with O-phospho-L-threonine at 202, O4'-phospho-L-tyrosine at 204
  p-Y185,Y187 MAPK1 dimer = complex of 2 p-T185,Y187-MAPK1
  p-T185,Y187-MAPK1: with O-phospho-L-threonine at 185, O4'-phospho-L-tyrosine at 187
  p-T,Y MAPKs = any of p-T185,Y187-MAPK1, p-T202,Y204-MAPK3
References, PMID: 31240265, 25728771

Step 2. CTBP1,CTBP2 binds ZEB1
Equation: ZEB1 + CTBP1,CTBP2 dimers -> CTBP1,CTBP2:ZEB1
Compartment: nucleoplasm
Negative regulators: MCRIP1:CTBP1 (active unit: MCRIP1)
ZEB1 forms a complex with CTBP1 (CtBP) (Postigo and Dean 1999; Shi et al. 2003; Ichikawa et a. 2015), as well as related CTBP2 (Postigo and Dean 1999), which is involved in ZEB1-mediated repression of genes involved in epithelial adhesion (Ichikawa et al. 2015, Zou et al. 2024). CTBP1-mediated repression of CDH1 gene transcription involves the recruitment of histone methyltransferases such as EHMT1 (EuHMT) and EHMT2 (G9A), which are part of the CTBP co-repressor complex (Shi et al. 2003). PNN (Pinin), a protein involved in mRNA processing and implicated in the regulation of cell-cell adhesion, can relieve the CTBP1-mediated repression of the CDH1 gene promoter activity (Alpatov et al. 2004). Binding of MCRIP1 to CTBP1 prevents formation of the complex between ZEB1 and CTBP1 (Ichikawa et al. 2015).
Where:
  CTBP1,CTBP2 dimers = any of CTBP1 homodimer, CTBP2 homodimer, CTBP1:CTBP2 heterodimer
  CTBP2 homodimer = complex of 2 CTBP2
  CTBP1:CTBP2 heterodimer = complex of CTBP1, CTBP2
  CTBP1,CTBP2:ZEB1 = complex of ZEB1, CTBP1,CTBP2 dimers
References, PMID: 10359772, 15542832, 12700765, 25728771, 39318101
Next: step 3

Step 3. ZEB1 binds CDH1 gene promoter
Equation: CDH1 gene + ZEB1 -> ZEB1:CDH1 gene
Compartment: nucleoplasm
Activators (+): CTBP1,CTBP2:ZEB1 (active unit: CTBP1)
Direct binding of ZEB1 (Zinc finger E-box-binding homeobox 1, also known as deltaEF1) to E-box elements in the CDH1 (E-cadherin) gene promoter has been reported in multiple studies. Grooteclaes and Frisch 2000 demonstrated ZEB1 binding to the CDH1 gene promoter using electrophoretic mobility shift assay (EMSA) on extracts from human fibrosarcoma cell line HT1080. Eger et al. 2005 used chromatin immunoprecipitation (ChIP) to demonstrate binding of recombinant human ZEB1 to mouse Cdh1 gene in mouse mammary cells. Shirakihara et al. 2007 used EMSA to show binding of recombinant mouse Zeb1 to mouse Cdh1 gene in mouse mammary NMuMG epithelial cells. By ChIP, binding of endogenous human ZEB1 to endogenous human CDH1 gene promoter was demonstrated in human embryonic kidney cell line 293T (Sanchez-Tillo et al. 2010), glioblastoma cells (Edwards et al. 2011), pancreatic cell lines, where ZEB1 was shown to recruit histone deacetylases HDAC1 and HDAC2 to the CDH1 gene promoter (Aghdassi et al. 2012), prostate cancer cell line DU145, where ZEB1 was shown to recruit histone deacetylase SIRT1 to the CDH1 gene promoter (Byles et al. 2012), colorectal carcinoma cell line HCT116, where ZEB1 possibly recruits telomerase reverse transcriptase (TERT) to the CDH1 gene promoter (Qin et al. 2015), and human lung carcinoma cell lines, where ZEB1 recruits a corepressor protein TLE1 (Transducin-like enhancer of split 1) to the CDH1 gene promoter, leading to its deacetylation (Yao et al. 2017). TLE1 was previously shown to recruit HDACs to the CDH1 gene promoter (Yao et al. 2014, Yao et al. 2016). ZEB1 binds to the CDH11 promoter in vicinity of the SP1-binding site and prevents SP1 binding and SP1-mediated induction of CDH11 gene transcription (Zhang et al. 2022).
In response to external stimuli that activate RAS and/or PKC signaling, ZEB1 may downregulate CDH1 gene expression indirectly, in addition to direct transcriptional repression (Otake et al. 2021). ZEB1 may repress CDH1 gene transcription cooperatively with ELK3, an ETS family transcription factor, with which it was shown to form a complex (Cho et al. 2019).
ZEB1 may recruit DNA methyltransferase DNMT1 to the CDH1 gene promoter, leading to promoter hypermethylation-mediated silencing of CDH1 gene transcription (Fukagawa et al. 2015).
ZEB1 forms a complex with CTBP1 (CtBP), which is involved in ZEB1-mediated repression of genes involved in epithelial adhesion (Ichikawa et al. 2015). While two studies reported binding of CTBP1 to CDH1 gene promoter (Shi et al. 2003; Alpatov et al. 2004), it is unclear whether this binding is cooperative with ZEB1 binding. CTBP2 can also bind to ZEB1 (Furusawa et al. 1999) and was also reported to repress CDH1 gene transcription, but details have not been elucidated (Zhao et al. 2006).
Where:
  ZEB1:CDH1 gene = complex of CDH1 gene, ZEB1
References, PMID: 33068045, 31511359, 10567582, 17615296, 16356938, 15674322, 34727382, 20418909, 26540342, 25315069, 15542832, 10949939, 21771732, 25446087, 12700765, 29069783, 22249256, 22147512
Next: step 7, step 6, step 4, step 5

Step 4. ZEB1 recruits SETD8 to CDH1 gene promoter
Equation: ZEB1:CDH1 gene + SET8 (KMT5A) -> SETD8:ZEB1:CDH1 gene
Compartment: nucleoplasm
SETD8 is recruited to the CDH1 gene promoter in a ZEB1-dependent manner to repress CDH1 gene transcription (Hou et al. 2015).
Where:
  SETD8:ZEB1:CDH1 gene = complex of SET8 (KMT5A), ZEB1:CDH1 gene
References, PMID: 26717907
Next: step 8

Step 5. ZEB1 recruits MPHOSPH8 (MPP8) to CDH1 gene promoter
Equation: ZEB1:CDH1 gene + MPHOSPH8 + SIRT1 -> SIRT1:MPHOSPH8:ZEB1:CDH1 gene
Compartment: nucleoplasm
MPHOSPH8 (also known as M-phase phosphoprotein 8 or MPP8) binds to the CDH1 gene promoter and represses CDH1 gene expression (Kokura et al. 2010). Binding of MPHOSPH8 to the CDH1 gene promoter is ZEB1 dependent (Sun et al. 2015). MPHOSPH8 was shown to recruit histone deacetylase SIRT1 to ZEB1 at the CDH1 gene promoter, resulting in histone deacetylation, which contributes to CDH1 gene repression (Sun et al. 2015). As MPHOSPH8 binds to histones methylated at H3K9, it is likely that methylation of the CDH1 gene promoter by a histone methyltransferase precedes the recruitment of MPHOSPH8 (Kokura et al. 2010, Sun et al. 2015).
Where:
  SIRT1:MPHOSPH8:ZEB1:CDH1 gene = complex of ZEB1:CDH1 gene, MPHOSPH8, SIRT1
References, PMID: 20871592, 25870236
Next: step 8

Step 6. ZEB1 recruits SMARCA4 to CDH1 gene promoter
Equation: SMARCA4 + ZEB1:CDH1 gene -> SMARCA4:ZEB1:CDH1 gene
Compartment: nucleoplasm
ZEB1 recruits SMARCA4 (BRG1), a component of the SWI/SNF chromatin remodeling complex, to the promoter of the CDH1 gene, as shown by chromatin immunoprecipitation (ChIP) in human embryonic kidney cell line 293T (Sanchez-Tillo et al. 2010). ZEB1-mediated recruitment of SMARCA4 to the CDH1 gene promoter was also demonstrated in human bronchial epithelial 16HBE cells by ChIP (Wang et al. 2022).
Where:
  SMARCA4:ZEB1:CDH1 gene = complex of SMARCA4, ZEB1:CDH1 gene
References, PMID: 35138000, 20418909
Next: step 8

Step 7. ZEB1 recruits TLE1 and HDAC1/2 to CDH1 gene promoter
Equation: TLE1 tetramer + ZEB1:CDH1 gene + HDAC1,(HDAC2) dimers -> HDAC1,(HDAC2):TLE1:ZEB1:CDH1 gene
Compartment: nucleoplasm
ZEB1 recruits a corepressor protein TLE1 (Transducin-like enhancer of split 1) to the CDH1 gene promoter (Yao et al. 2016, Yao et al. 2017), leading to its deacetylation (Yao et al. 2017). TLE1 was previously shown to recruit histone deacetylase HDAC1 to the human CDH1 gene promoter (Yao et al. 2014), and ZEB1 was also shown to recruit HDAC1 and HDAC2 to the CDH1 gene promoter (Aghdassi et al. 2012).
Where:
  TLE1 tetramer = complex of 4 TLE1
  HDAC1,(HDAC2) dimers = any of HDAC1 homodimer, HDAC1:HDAC2, HDAC2 homodimer
  HDAC1 homodimer = complex of 2 HDAC1
  HDAC1:HDAC2 = complex of HDAC2, HDAC1
  HDAC2 homodimer = complex of 2 HDAC2
  HDAC1,(HDAC2):TLE1:ZEB1:CDH1 gene = complex of TLE1 tetramer, ZEB1:CDH1 gene, HDAC1,(HDAC2) dimers
References, PMID: 25446087, 27655370, 29069783
Next: step 8

Step 8. ZEB1 represses CDH1 gene transcription
Equation: CDH1 gene [nucleoplasm] -> CDH1 mRNA [cytosol]
Negative regulators: ZEB1:CDH1 gene, SMARCA4:ZEB1:CDH1 gene, HDAC1,(HDAC2):TLE1:ZEB1:CDH1 gene, (SETD8:ZEB1:CDH1 gene, SIRT1:MPHOSPH8:ZEB1:CDH1 gene) [nucleoplasm] (active unit: SMARCA4, ZEB1, HDAC1,(HDAC2) dimers, TLE1 tetramer, SET8 (KMT5A), MPHOSPH8, SIRT1)
Direct repression of CDH1 gene transcription was first demonstrated separately for ZEB1 and SMARCA4 (BRG1), followed by reports that ZEB1 recruits SMARCA4, a component of the SWI/SNF chromatin remodeling complex, to the CDH1 gene promoter to represses CDH1 gene transcription. Transcription from the human CDH1 gene promoter fused to the luciferase gene is increased upon siRNA-mediated knockdown of endogenous ZEB1 in human prostate adenocarcinoma cell line PC-3 (Mazda et al. 2011). In human bronchoepithelial cells 16HBE, SMARCA4 was shown to bind to the CDH1 gene promoter by chromatin immunoprecipitation (ChIP) and shRNA-mediated knockdown of SMARCA4 leads to increased CDH1 gene transcription (Wang et al. 2017). ZEB1-mediated transcriptional repression of CDH1 gene, as shown by a luciferase reporter assay, is enhanced in the presence of SMARCA4, which is recruited to the CDH1 gene promoter by binding to ZEB1. For the luciferase reporter assay, human CDH1 promoter fused with the luciferase gene, along with human recombinant ZEB1 and SMARCA4, was transfected into human mammary carcinoma cell line MCF7 and human ovarian carcinoma cell line C33a (Sanchez-Tillo et al. 2010). Cooperative repression of the CDH1 gene transcription by ZEB1 and ZEB1-recruited SMARCA4 was also demonstrated in the human bronchoepithelial 16HBE cells by a luciferase reporter assay using human CDH1 gene promoter regions with or without ZEB1-binding sites fused to the luciferase gene, alongside shRNA-mediated knockdown of SMARCA4 (Wang et al. 2022).
ZEB1-mediated repression of CDH1 gene transcription has also been shown to involve histone deacetylases HDAC1 and HDAC2 (Aghdassi et al. 2012). HDAC1 was shown to be recruited to the CDH1 gene promoter by the transcriptional corepressor TLE1 (Yao et al. 2014) in a ZEB1-dependent manner (Yao et al. 2016, Yao et al. 2017), leading to deacetylation of the CDH1 gene promoter (Yao et al. 2017).
ZEB1-mediated repression of the CDH1 gene transcription is enhanced by the recruitment of SETD8 (SET8) histone methyltransferase to the CDH1 gene promoter (Hou et al. 2016).
MPHOSPH8 (also known as M-phase phosphoprotein 8 or MPP8) binds to the CDH1 gene promoter and represses CDH1 gene expression (Kokura et al. 2010) in a ZEB1-dependent manner (Sun et al. 2015). MPHOSPH8 was shown to recruit histone deacetylase SIRT1 to ZEB1 at the CDH1 gene promoter, resulting in histone deacetylation, which contributes to CDH1 gene repression (Sun et al. 2015).
Where:
  ZEB1:CDH1 gene, SMARCA4:ZEB1:CDH1 gene, HDAC1,(HDAC2):TLE1:ZEB1:CDH1 gene, (SETD8:ZEB1:CDH1 gene, SIRT1:MPHOSPH8:ZEB1:CDH1 gene) = any of SMARCA4:ZEB1:CDH1 gene, HDAC1,(HDAC2):TLE1:ZEB1:CDH1 gene, ZEB1:CDH1 gene, SETD8:ZEB1:CDH1 gene, SIRT1:MPHOSPH8:ZEB1:CDH1 gene
References, PMID: 20871592, 22205962, 25870236, 35138000, 25446087, 28801844, 27655370, 29069783, 20418909, 26717907

Step 9. DNTTIP1 binds CDH1 gene promoter
Equation: CDH1 gene + DNTTIP1 -> DNTTIP1:CDH1 gene
Compartment: nucleoplasm
DNTTIP1 (TdIF1) transcription factor was found to bind to the promoter of the CDH1 (E-cadherin) gene by chromatin immunoprecipitation (ChIP) of endogenous DNTTIP1 and endogenous CDH1 gene promoter in human lung cancer cell lines H1299 and H1975 (Liu et al. 2021).
Where:
  DNTTIP1:CDH1 gene = complex of CDH1 gene, DNTTIP1
References, PMID: 35008676
Next: step 10

Step 10. DNTTIP1 recruits KDM1A to CDH1 gene promoter
Equation: DNTTIP1:CDH1 gene + KDM1A -> KDM1A:DNTTIP1:CDH1 gene
Compartment: nucleoplasm
Activators (+): ZMYM2
DNTTIP1 recruits the lysine-specific histone demethylase KDM1A (LSD1) to the CDH1 gene promoter, as determined by chromatin immunoprecipitation (ChIP) (Liu et al. 2021). ZMYM2 (ZNF198), which binds a transcriptional co-repressor complex containing KDM1A, CoREST and HDAC1, may be involved in recruitment of KDM1A to CDH1 gene promoter (Gocke and Yu 2008).
Where:
  KDM1A:DNTTIP1:CDH1 gene = complex of DNTTIP1:CDH1 gene, KDM1A
References, PMID: 18806873, 35008676
Next: step 11

Step 11. DNTTIP1 and KDM1A repress CDH1 gene transcription
Equation: CDH1 gene [nucleoplasm] -> CDH1 mRNA [cytosol]
Negative regulators: KDM1A:DNTTIP1:CDH1 gene [nucleoplasm] (active unit: DNTTIP1, KDM1A)
DNTTIP1 (TdIF1) forms a complex with histone demethylase KDM1A (LSD1) at the CDH1 (E cadherin) gene promoter and DNTTIP1 and KDM1A cooperatively repress CDH1 gene transcription. The cooperative repression of CDH1 transcription was assessed by an increase in CDH1 mRNA and protein levels when lung cancer cell lines H1299 and H1975 were treated with anti DNTTIP1 siRNA and KDM1A inhibitor sp2509 (Liu et al. 2021). High expression of DNTTIP1 is a marker of poor prognosis in clear cell renal carcinoma and correlates with low CDH1 expression levels (Wang et al. 2023).
References, PMID: 36636625, 35008676

Step 12. PRC2 (EZH2) core complex binds CDH1 gene promoter
Equation: Nucleosome (Deacetylated) + PRC2 (EZH2) Core + CDH1 gene -> PRC2 (EZH2) Core:Nucleosome:CDH1 gene
Compartment: nucleoplasm
EZH2, a component of the PRC2 histone methyltransferase complex (the core complex is composed of EZH2, EED2, RBBP4 or RBBP7, and SUZ12) binds the promoter of the CDH1 (E-cadherin) gene. Binding of both endogenous EZH2 and EED2 to the endogenous CDH1 gene promoter was demonstrated by chromatin immunoprecipitation (ChIP) in human cancer cells. In response to TGF-beta stimulation, EED2 levels increase and promote increased occupancy of the CDH1 promoter by EZH2 (Oktyabri et al. 2014). SNAI1 (Snail) (Herranz et al. 2008; Tong et al. 2012) and/or SNAI2 (Slug) (Tien et al. 2015) may be involved in the recruitment of the PRC2 complex to the CDH1 gene promoter. Histone-lysine N-methyltransferase EHMT2 may facilitate the recruitment of the PRC2 complex to the CDH1 gene promoter (Pan et al. 2015). Secreted extracellular HSP90 (eHSP90) may promote recruitment of EZH2 to the CDH1 gene promoter (Nolan et al. 2015). MUC1 (Mucin 1) was also reported to target EZH2 to the CDH1 gene promoter (Rajabi et al. 2017). Several long non-coding RNAs (lncRNAs) were reported to direct PRC2 to CDH1 gene promoter, including HOTAIR (HOX transcript antisense RNA) (Wu et al. 2015; Song et al. 2019), LINC01133 (Zang et al. 2016), MALAT1 (metastasis-associated lung adenocarcinoma transcript 1) (Chen et al. 2020), SNHG1 (small nucleolar RNA host gene 1) (Xiang et al. 2020), and MRPL23-AS1 (MRPL21 antisense RNA 1) (Chen et al. 2020).
Where:
  Nucleosome (Deacetylated) = complex of 2 HIST1H4 (H4C1), 2 Histone H2B, 2 Histone H2A, 2 Histone H3
  Histone H2B = any of HIST1H2BK, HIST3H2BB, HIST1H2BA (H2BC1), HIST1H2BC (H2BC4), HIST1H2BD (H2BC5), HIST1H2BL, HIST1H2BN, HIST1H2BM, HIST1H2BB (H2BC3), HIST1H2BH (H2BC9), HIST1H2BO, HIST2H2BE, HIST1H2BJ, H2BFS (H2BC12L)
  Histone H2A = any of Histone H2A-Bbd (H2AB1), HIST1H2AB (H2AC4), HIST1H2AJ, HIST1H2AD (H2AC7), HIST1H2AC (H2AC6), HIST2H2AA3, HIST2H2AC, H2AFJ (H2AJ), H2AFV (H2AZ2), H2AFX (H2AX)
  Histone H3 = any of HIST1H3A (H3C1), HIST2H3A (H3C15), H3F3A (H3-3A)
  PRC2 (EZH2) Core = complex of EED, EZH2, RBBP4,7, SUZ12
  RBBP4,7 = any of RBBP4, RBBP7
  PRC2 (EZH2) Core:Nucleosome:CDH1 gene = complex of Nucleosome (Deacetylated), CDH1 gene, PRC2 (EZH2) Core
References, PMID: 25264103, 32098781, 25901533, 26688070, 25617436, 28785086, 32885590, 21685935, 25670862, 30431069, 26840083, 18519590, 32129914
Next: step 13

Step 13. PRC2 (EZH2) core complex methylates nucleosomes at CDH1 gene promoter
Equation: 6 SAM + PRC2 (EZH2) Core:Nucleosome:CDH1 gene -> 6 SAH + PRC2 (EZH2) Core:H3K27me3-Nucleosome:CDH1 gene
Compartment: nucleoplasm
Enzyme or catalyst: PRC2 (EZH2) Core:Nucleosome:CDH1 gene, histone H3K27 methyltransferase activity (active unit: EZH2, PRC2 (EZH2) Core) (EC 2.1.1.356)
In human lung and colon cancer cell lines, increased occupancy of the CDH1 (E-cadherin) gene promoter by components of the PRC2 histone methyltransferase complex upon TGF-beta stimulation correlates with increased levels of the repressive H3K27 mark at the CDH1 gene promoter. The PRC2 complex is known to create H3K27 repressive marks on chromatin. H3K27 methylation at CDH1 promoter-bound nucleosomes is reduced upon siRNA-mediated knockdown of EED2 (Oktyabri et al. 2014). While EZH2 associates with nucleosomes whose histone H3 is methylated on lysine residue 28 (H3K27 mark), and while H3K27 mark is present on the CDH1 promoter in human gastric cancer cells, upregulation of CDH1 upon siRNA-mediated knockdown of EZH2 does not involve change in the DNA-methylation status at the CDH1 gene promoter (Fujii and Ochiai 2008). SNAI2 (Slug) may be involved in the recruitment of PRC2 and PRC2-mediated H3K27 methylation at CDH1 gene promoter (Tien et al. 2015).
Where:
  SAM = S-adenosyl-L-methionine zwitterion
  SAH = S-adenosyl-L-homocysteine zwitterion
  PRC2 (EZH2) Core:H3K27me3-Nucleosome:CDH1 gene = complex of Nucleosome with H3K27me3, CDH1 gene, PRC2 (EZH2) Core
  Nucleosome with H3K27me3 = complex of 2 HIST1H4 (H4C1), 2 Histone H2B, 2 Histone H2A, 2 Histone H3 (H3K27me3)
  Histone H3 (H3K27me3) = any of Me3K28-HIST2H3A (H3C15), Me3K-28-H3F3A (H3-3A), H3K27Me3 (H3C1)
  Me3K28-HIST2H3A (H3C15): with N6,N6,N6-trimethyl-L-lysine at 28
  Me3K-28-H3F3A (H3-3A): with N6,N6,N6-trimethyl-L-lysine at 28
  H3K27Me3 (H3C1): with N6,N6,N6-trimethyl-L-lysine at 28
References, PMID: 25264103, 18377425, 25617436
Next: step 14

Step 14. PRC2 (EZH2) mediates repression of CDH1 gene transcription
Equation: CDH1 gene [nucleoplasm] -> CDH1 mRNA [cytosol]
Negative regulators: PRC2 (EZH2) Core:H3K27me3-Nucleosome:CDH1 gene [nucleoplasm] (active unit: PRC2 (EZH2) Core, Nucleosome with H3K27me3)
Expression levels of EZH2 (enhancer of zeste homolog 2), a component of the PRC2 histone methyltransferase complex, and CDH1 (E-cadherin) are inversely correlated in gastric cancer cells by RT-PCR. The siRNA-mediated knockdown of EZH2 results in CDH1 upregulation (Fujii and Ochiai 2008). EED2, a component of the PRC2 complex, is needed for the TGF-beta-mediated downregulation of the CDH1 gene expression (Oktyabri et al. 2014).
References, PMID: 25264103, 18377425

Step 15. SNAI1 binds the CDH1 gene
Equation: CDH1 gene + SNAI1 -> SNAI1:CDH1 gene
Compartment: nucleoplasm
In cancer cells it has been shown that Snail (SNAI1) protein binds the promoter of the E-Cadherin (CDH1) gene and represses expression of CDH1 (Batlle et al. 2000, Maturi et al. 2018, and inferred from mouse homologs). Repression of CDH1 by SNAI1 results in a reduction in CDH1 protein at the plasma membrane that causes loss of contact between epithelial cells during the epithelial to mesenchyme transition that is required for mesoderm formation (inferred from mouse embryos). SNAI1 efficient repression and binding to human and mouse CDH1 promoter require intact zinc finger motifs ZF1 and ZF2 (Villarejo et al. 2014). SMAD3:SMAD4 heterotrimer may be involved in the recruitment of SNAI1 to the CDH1 gene promoter (Vincent et al. 2009).
Where:
  SNAI1:CDH1 gene = complex of CDH1 gene, SNAI1
References, PMID: 24297167, 19597490, 29729076, 10655587, 11689706
Follows, from another pathway: Expression of SNAI1 during gastrulation (in Epithelial-Mesenchymal Transition (EMT) during gastrulation)

Step 16. SNAI1 represses CDH1 transcription
Equation: CDH1 gene [nucleoplasm] -> CDH1 mRNA [cytosol]
Negative regulators: SNAI1:CDH1 gene [nucleoplasm] (active unit: SNAI1)
SNAI1 (SNAIL) directly represses transcription of the CDH1 gene promoter by binding to three E-box elements in the CDH1 gene promoter (Battle et al. 2000; Maturi et al. 2018). Mouse Snai1 and human CDH1 reporter gene construct were used to show direct transcriptional repression of CDH1 by SNAI1 (Battle et al. 2000). Inverse correlation between CDH1 and SNAI1 expression levels was documented in a number of studies in human cell lines and tumors (Battle et al. 2000; Peña et al. 2005; Yoshida et al. 2009). In triple negative breast cancer, the change in CDH1 expression level upon CRISPR-mediated SNAI1 gene knockout was not significant (Maturi et al. 2018). SNAI1-mediated repression of CDH1 gene transcription likely involves the recruitment of histone deacetylases (HDACs) (Peinado et al. 2004; Sun et al. 2020) and the repressive PRC2 histone methyltransferase complex (Herranz et al. 2008) to the CDH1 gene promoter. AJUBA and 14-3-3 proteins have been implicated as components of the SNAI1 repressor complex at the CDH1 gene promoter (Hou et al. 2010).
References, PMID: 16203744, 29729076, 32266100, 10655587, 19536615, 14673164, 22158034, 18519590, 20501852

Step 17. TCF12 binds CDH1 gene promoter
Equation: TCF12 + CDH1 gene -> TCF12:CDH1 gene
Compartment: nucleoplasm
TCF12 (also known as HEB, BHLHB20 or HTF4) binds to the CDH1 (E-cadherin) gene promoter (Li et al. 2007; Lee et al. 2012).
Where:
  TCF12:CDH1 gene = complex of CDH1 gene, TCF12
References, PMID: 22130667, 17202424

Step 18. TCF12 represses CDH1 gene transcription
Equation: CDH1 gene [nucleoplasm] -> CDH1 mRNA [cytosol]
Negative regulators: TCF12:CDH1 gene [nucleoplasm] (active unit: TCF12)
While TCF12 was initially reported as a direct activator of the CDH1 gene (Li et al. 2007), subsequent studies identified it as a direct repressor of the CDH1 gene (Lee et al. 2012; Chen et al. 2013).
References, PMID: 22130667, 17202424, 23386606

Step 19. WT1 binds CDH1 gene promoter
Equation: CDH1 gene + WT1 homodimer -> WT1 homodimer:CDH1 gene
Compartment: nucleoplasm
WT1 (Wilm's tumor gene) binds to the CDH1 gene promoter (Hosono et al. 2000; Brett et al. 2013; Wu et al. 2013; Han et al. 2020).
Where:
  WT1 homodimer = complex of 2 WT1
  WT1 homodimer:CDH1 gene = complex of CDH1 gene, WT1 homodimer
References, PMID: 23298185, 10753894, 32892698, 23945386

Step 20. WT1 represses CDH1 gene transcription
Equation: CDH1 gene [nucleoplasm] -> CDH1 mRNA [cytosol]
Negative regulators: WT1 homodimer:CDH1 gene [nucleoplasm] (active unit: WT1 homodimer)
WT1 (Wilm's tumor gene) was initially reported to function as a direct activator of the CDH1 gene transcription (Hosono et al. 2000), but subsequent studies have identified WT1 as a direct repressor of the CDH1 gene (Brett et al. 2013; Wu et al. 2013; Han et al. 2020).
References, PMID: 23298185, 10753894, 32892698, 23945386

Step 21. ZNF217 binds CDH1 gene promoter
Equation: CDH1 gene + ZNF217 + KDM1A -> KDM1A:ZNF217:CDH1 gene
Compartment: nucleoplasm
By chromatin immunoprecipitation (ChIP) (Cowger et al. 2007, Si et al. 2019) and electromobility shift assay (EMSA) (Nunez et al. 2012), ZNF217 binds to the promoter of the CDH1 gene, recruiting histone demethylase KDM1A (LSD1) (Cowger et la. 2007, Si et al. 2019) and possibly also CTBP1 and RCOR1 (CoREST) (Cowger et al. 2007).
Where:
  KDM1A:ZNF217:CDH1 gene = complex of CDH1 gene, ZNF217, KDM1A
References, PMID: 17130829, 21908891, 30898548
Next: step 22

Step 22. ZNF217 represses CDH1 gene transcription
Equation: CDH1 gene [nucleoplasm] -> CDH1 mRNA [cytosol]
Negative regulators: KDM1A:ZNF217:CDH1 gene [nucleoplasm] (active unit: ZNF217, KDM1A)
ZNF217 directly represses CDH1 gene transcription (Cowger et al. 2007, Nunez et al. 2011, Si et al. 2019). The repression is likely facilitated by the histone demethylase KDM1A (LSD1), which interacts with ZNF217 and removes activating methylation marks from nucleosomes associated with the CDH1 gene promoter (Cowger et al. 2007, Si et al. 2019). Repression may also be promoted by additional transcription repressors, such as CTBP1 and RCOR1 (CoREST), which were reported to be recruited to the CDH1 gene promoter by ZNF217 (Cowger et al. 2017).
References, PMID: 17130829, 21908891, 30898548

Step 23. TWIST1 binds CDH1 gene promoter
Equation: CDH1 gene + TWIST1 -> TWIST1:CDH1 gene
Compartment: nucleoplasm
Binding of transcription factor TWIST1 to CDH1 (E-cadherin) gene promoter has been reported in several studies. A recombinant human TWIST1 was shown to bind to the endogenous CDH1 gene promoter in human breast cancer cell lines by chromatin immunoprecipitation (ChIP), with seven putative Twist-binding sites identified in the CDH1 gene promoter (Vesuna et al. 2008). A recombinant human TWIST1 was also shown to bind the endogenous CDH1 gene promoter in human embryonic kidney cell line HEK293, where it may recruit the Mi2/nucleosome remodeling and deacetylase (Mi2/NuRD) complex to CDH1 gene promoter (Fu et al. 2011). A recombinant human TWIST1 was also reported to bind to the endogenous CDH1 gene promoter in human breast epithelial cell line MDA-MB-231, where it may recruit SET8 histone methyltransferase to CDH1 gene promoter (Yang et al. 2012).
Where:
  TWIST1:CDH1 gene = complex of CDH1 gene, TWIST1
References, PMID: 18062917, 21983900, 20714342
Next: step 25, step 24

Step 24. TWIST1 recruits SETD8 to CDH1 gene promoter
Equation: SET8 (KMT5A) + TWIST1:CDH1 gene -> SET8:TWIST1:CDH1 gene
Compartment: nucleoplasm
TWIST1 can recruit SETD8 (SET8) histone methyltransferase to the CDH1 gene promoter, which enhances repression of CDH1 gene transcription (Yang et al. 2012).
Where:
  SET8:TWIST1:CDH1 gene = complex of SET8 (KMT5A), TWIST1:CDH1 gene
References, PMID: 21983900

Step 25. TWIST1 represses CDH1 gene transcription
Equation: CDH1 gene [nucleoplasm] -> CDH1 mRNA [cytosol]
Negative regulators: TWIST1:CDH1 gene, (SETD8:TWIST1:CDH1 gene) [nucleoplasm] (active unit: TWIST1, SET8 (KMT5A))
A recombinant human TWIST1 was shown to repress transcription from the human CDH1 gene promoter fused to the luciferase gene in a luciferase reporter assay (Vesuna et al. 2008, Yang et al. 2012), possibly in cooperation with the histone methyltransferase SET8 (Yang et al. 2012). By immunoblotting, protein levels of TWIST1 and CDH1 were shown to be inversely correlated in breast cancer cell lines (Vesuna et al. 2008, Yang et al. 2012), with reduction in CDH1 protein levels more prominent when SET8 was overexpressed alongside TWIST1 (Yang et al. 2012).
TRIM29 (also known as ATDC), an E3 ubiquitin ligase implicated in innate immunity (Xing et al. 2016), has been reported as a TWIST1 transcriptional target which, through a negative feedback loop, downregulates TWIST1, leading to increased CDH1 expression (Ai et al. 2014).
Where:
  TWIST1:CDH1 gene, (SETD8:TWIST1:CDH1 gene) = any of TWIST1:CDH1 gene, SET8:TWIST1:CDH1 gene
References, PMID: 18062917, 24950909, 27695001, 21983900

Step 26. CTBP1,CTBP2 binds CDH1 gene promoter
Equation: CDH1 gene + CTBP1,CTBP2 dimers -> CTBP1,CTBP2:CDH1 gene
Compartment: nucleoplasm
CTBP1 (Cowger et al. 2007, Bruton et al. 2008; Deng et al. 2012) and CTBP2 (Zhao et al. 2007; Lee et al. 2011), known to function as homo- or heterodimers (Shi et al. 2003), bind to the CDH1 gene promoter, likely in association with other transcription factors, such as ZEB1 (Shi et al. 2003; Ichikawa et al. 2015; Zou et al. 2024) or ZNF217 (Cowger et al. 2007; Bruton et al. 2008).
Where:
  CTBP1,CTBP2:CDH1 gene = complex of CDH1 gene, CTBP1,CTBP2 dimers
References, PMID: 21681822, 16356938, 17130829, 12700765, 21315774, 17546044, 25728771, 39318101, 18524818
Next: step 27

Step 27. CTBP1,CTBP2 represses CDH1 gene transcription
Equation: CDH1 gene [nucleoplasm] -> CDH1 mRNA [cytosol]
Negative regulators: CTBP1,CTBP2:CDH1 gene [nucleoplasm] (active unit: CTBP1,CTBP2 dimers)
Both CTBP1 (Lin et al. 2003; Shi et al. 2003; Alpatov et al. 2004; Cowger et al. 2007, Bruton et al. 2008; Deng et al. 2012) and CTBP2 (Zhao et al. 2006; Zhao et al. 2007; Lee et al. 2011), which are known to form homodimers and CTBP1:CTPB2 heterodimers, repress CDH1 gene transcription, likely in association with other transcription factors, such as ZEB1 (Shi et al. 2003; Ichikawa et al. 2015; Zou et al. 2024) or ZNF217 (Cowger et al. 2007; Bruton et al. 2008).
References, PMID: 15542832, 16356938, 17130829, 12700765, 21315774, 17546044, 39318101, 18524818, 12769861

Step 28. SNAI2 binds CDH1 gene promoter
Equation: SNAI2 + CDH1 gene -> SNAI2:CDH1 gene
Compartment: nucleoplasm
The transcription factor SNAI2 (SLUG) binds to the E-box elements in the promoter of the CDH1 (E-cadherin) gene. This is supported by chromatin immunoprecipitation in human synovial sarcoma cell lines (Saito et al, 2006), by an electromobility shift assay (EMSA) in Madin-Darby canine kidney cells (Hayashida et al, 2006) and by a reporter assay using human CDH1 gene promoter and human SNAI2 (Hajra et al. 2002). SNAI2 efficient repression and binding to human and mouse E-cadherin promoter require an intact zinc finger motif ZF3 or ZF4 (Villarejo et al. 2014).
Where:
  SNAI2:CDH1 gene = complex of SNAI2, CDH1 gene
References, PMID: 16849535, 24297167, 16943193, 11912130
Follows, from another pathway: SNAI2 gene expression (in Transcriptional and post-translational regulation of MITF-M expression and activity)
Next: step 29
Leads on, in another pathway, to: SNAI2 and TBX3 repress CDH1 gene expression during melanocyte development (in Transcriptional and post-translational regulation of MITF-M expression and activity)

Step 29. SNAI2 represses CDH1 gene transcription
Equation: CDH1 gene [nucleoplasm] -> CDH1 mRNA [cytosol]
Negative regulators: SNAI2:CDH1 gene [nucleoplasm] (active unit: SNAI2)
CDH1 expression is repressed by binding of SNAI2, also known as SLUG or SNAIL2, to E-boxes in the promoter, as demonstrated by EMSA and ChIP in MDCK cells and in synovial sarcoma cell lines (Hayashida et al, 2006; Saito et al, 2006). By a reporter assay, utilizing human CDH1 gene promoter and human SNAI2 (SLUG), it was demonstrated that SNAI2 directly represses CDH1 gene transcription (Hajra et al. 2002). Overexpression of SNAI2 represses transcription of endogenous CDH1 gene in human breast cancer cell lines, and the expression levels of SNAI2 and CDH1 in breast cancer cell lines are inversely correlated (Hajra et al. 2002).
References, PMID: 16849535, 16943193, 11912130

Step 30. ZEB2 binds CDH1 gene promoter
Equation: CDH1 gene + ZEB2 -> ZEB2:CDH1 gene
Compartment: nucleoplasm
Direct binding of ZEB2 (Zinc finger E-box-binding homeobox 2, also known as SIP1) to the E-box elements in the CDH1 gene promoter has been reported in multiple studies. Binding of recombinant mouse Zeb2 to human CDH1 gene promoter was demonstrated by electromobility shift assay (EMSA) in human breast cancer cell line (Comijn et al. 2001) and by chromatin immunoprecipitation (ChIP) in human embryonic kidney cell line HEK293T (van Grunsven et al. 2003) and human epidermoid carcinoma cell line A431 (Mejlvang et al. 2007). The endogenous mouse Zeb2 was shown to bind to the promoter of the endogenous mouse Cdh1 gene in mouse medial-edge epithelium cells in mouse palate by ChIP (Jalali et al. 2012) and a recombinant mouse Zeb2 was shown to bind to the endogenous mouse Cdh1 gene promoter in extracts of mouse mammary NMuMG epithelial cells by EMSA (Shirakihara et al. 2007). Binding of a recombinant human ZEB2 to the endogenous human CDH1 gene promoter in oral squamous carcinoma cell lines was shown by ChIP (Maeda et al. 2005) and binding of a recombinant human ZEB2 to the human CDH1 promoter sequence in vitro was shown by EMSA (Ghoumid et al. 2013). Missense mutations in ZEB2 from Mowat-Wilson syndrome patients abrogate ZEB2 binding to the CDH1 gene promoter (Ghoumid et al. 2013).
ZEB2 binding site in the promoter region of the CDH1 gene partially overlaps with the binding site of KLF4, a transcriptional activator of CDH1. Binding of ZEB2 interferes with KLF4 recruitment, which likely contributes to ZEB2-mediate repression of CDH1 gene transcription (Koopmansch et al. 2013).
Where:
  ZEB2:CDH1 gene = complex of CDH1 gene, ZEB2
References, PMID: 12714599, 22775504, 23466526, 11430829, 17615296, 23376074, 16273209, 17855508
Next: step 31

Step 31. ZEB2 represses CDH1 gene transcription
Equation: CDH1 gene [nucleoplasm] -> CDH1 mRNA [cytosol]
Negative regulators: ZEB2:CDH1 gene [nucleoplasm] (active unit: ZEB2 gene)
Direct repression of CDH1 (E-cadherin) gene transcription by ZEB2 (Zinc finger E-box-binding homeobox 2, also known as SIP1) has been reported in multiple studies. A recombinant mouse Zeb2 was shown to repress transcription from the canine CDH1 gene promoter by luciferase reporter assays (Comijn et al. 2001, van Grunsven et al. 2003, Nam et al. 2014) and to also repress the endogenous canine CDH1 gene transcription in Madin-Darby canine kidney cells; (Grunsven et al. 2003). A recombinant mouse Zeb2 was shown to repress transcription from the human CDH1 gene promoter in a luciferase reporter assay as well as from the endogenous human CDH1 gene promoter (Vandewalle et al. 2005). A recombinant human ZEB2 represses transcription from the human CDH1 promoter by a luciferase reporter assay (Ghoumid et al. 2013). Missense mutations in ZEB2 from Mowat-Wilson syndrome patients abrogate ZEB2-mediated repression of CDH1 gene transcription by impairing binding of ZEB2 to the CDH1 gene promoter (Ghoumid et al. 2013).
Sumoylation of ZEB2 relieves ZEB2-mediated repression of CDH1 gene expression (Long et al. 2005). CdGAP (ARHGAP31) may act as a transcriptional co-repressor of ZEB2 in repression of CDH1 gene transcription (He et al. 2017, Ben Djoudi Ouadda et al. 2018).
References, PMID: 29545927, 28135249, 12714599, 16314317, 23466526, 11430829, 16061479, 24130169

Step 32. TCF3 binds CDH1 gene promoter
Equation: CDH1 gene + TCF3 -> TCF3:CDH1 gene
Compartment: nucleoplasm
TCF3 (also known as E47), was shown to bind to both mouse (Perez-Moreno et al. 2001; Bolós et al. 2003) and human CDH1 gene promoter (Zhu et al. 2016; Xu et al. 2021). Translocation of TCF3 to the nucleus and thus its ability to bind to the CDH1 promoter may be regulated through phosphorylation by PAK5 (Zhu et al. 2016).
Where:
  TCF3:CDH1 gene = complex of CDH1 gene, TCF3
References, PMID: 26212009, 11309385, 34462424, 12508111
Next: step 33

Step 33. TCF3 represses CDH1 gene transcription
Equation: CDH1 gene [nucleoplasm] -> CDH1 mRNA [cytosol]
Negative regulators: TCF3:CDH1 gene [nucleoplasm] (active unit: TCF3)
TCF3 (also known as E47) directly represses CDH1 gene transcription in both mouse (Perez-Moreno et al. 2001; Bolós et al. 2003) and human (Zhu et al. 2016; Xu et al. 2021).
References, PMID: 26212009, 11309385, 34462424, 12508111

Step 34. PKM and TGIF2 bind CDH1 gene promoter
Equation: CDH1 gene + TGIF2 + PKM -> PKM:TGIF2:CDH1 gene
Compartment: nucleoplasm
Pyruvate kinase PKM (also known as PKM2) and TGF-beta-induced transcription factor 2 (TGIF2) form a complex that binds to the CDH1 gene promoter (Hamabe et al. 2014; Yang et al. 2022). The complex of PKM and TGIF2 at the CDH1 promoter may include histone deacetylase HDAC3 (Hamabe et al. 2014) and a Protein phosphatase 1 regulatory subunit 26 (PPP1R26) (Yang et al. 2022).
Where:
  PKM:TGIF2:CDH1 gene = complex of CDH1 gene, TGIF2, PKM
References, PMID: 35292107, 25313085
Next: step 35

Step 35. PKM and TGIF2 repress CDH1 gene transcription
Equation: CDH1 gene [nucleoplasm] -> CDH1 mRNA [cytosol]
Negative regulators: PKM:TGIF2:CDH1 gene [nucleoplasm] (active unit: PKM, TGIF2)
Pyruvate kinase PKM (also known as PKM2) and TGF-beta-induced transcription factor 2 (TGIF2) form a complex that directly represses the CDH1 gene transcription (Hamabe et al. 2014; Yang et al. 2022). The complex of PKM and TGIF2 at the CDH1 promoter may include histone deacetylase HDAC3 (Hamabe et al. 2014) and a Protein phosphatase 1 regulatory subunit 26 (PPP1R26) (Yang et al. 2022).
References, PMID: 35292107, 25313085

Step 36. FOXQ1 bind CDH1 gene promoter
Equation: CDH1 gene + FOXQ1 -> FOXQ1:CDH1 gene
Compartment: nucleoplasm
FOXQ1 binds the promoter of the CDH1 gene, as determined by chromatin immunoprecipitation (ChIP) (Zhang et al. 2011) and reporter assay (Pei et al. 2015).
Where:
  FOXQ1:CDH1 gene = complex of CDH1 gene, FOXQ1
References, PMID: 21285253, 26349968
Next: step 37

Step 37. FOXQ1 represses CDH1 gene transcription
Equation: CDH1 gene [nucleoplasm] -> CDH1 mRNA [cytosol]
Negative regulators: FOXQ1:CDH1 gene [nucleoplasm] (active unit: FOXQ1)
FOXQ1 directly represses transcription of the CDH1 gene (Zhang et al. 2011, Pei et al. 2015).
References, PMID: 21285253, 26349968
Leads on, in another pathway, to: miR-9 inhibits CDH1 mRNA translation (in Regulation of CDH1 mRNA translation by microRNAs); miR-10b inhibits CDH1 mRNA translation (in Regulation of CDH1 mRNA translation by microRNAs); miR-9 binds CDH1 mRNA (in Regulation of CDH1 mRNA translation by microRNAs); miR-10b binds CDH1 mRNA (in Regulation of CDH1 mRNA translation by microRNAs)

Step 38. TWIST2 binds CDH1 gene promoter
Equation: CDH1 gene + TWIST2 -> TWIST2:CDH1 gene
Compartment: nucleoplasm
Binding of TWIST2 to the CDH1 gene promoter was demonstrated in pancreatic (Yang et al. 2016) and breast (Wang et al. 2021) cancer cell lines. In pancreatic cancer cell lines, HIF2A promotes binding of TWIST2 to the CDH1 gene promoter (Yang et al. 2016).
Where:
  TWIST2:CDH1 gene = complex of CDH1 gene, TWIST2
References, PMID: 33608512, 26842802
Next: step 39

Step 39. TWIST2 represses CDH1 gene transcription
Equation: CDH1 gene [nucleoplasm] -> CDH1 mRNA [cytosol]
Negative regulators: TWIST2:CDH1 gene [nucleoplasm] (active unit: TWIST2)
TWIST2 directly represses transcription from the CDH1 gene promoter (Yang et al. 2016, Wang et al. 2021). TWIST2-mediated repression of the CDH1 gene transcription is associated with the recruitment of RNF2 (RING1B) complexes and repressive methylation of the CDH1 gene promoter (Wang et al. 2021) and is implicated in epithelial-to-mesenchymal transition (EMT) (Yang et al. 2016).
References, PMID: 33608512, 26842802

Step 40. ZBTB33 binds CDH1 gene promoter
Equation: CDH1 gene + ZBTB33 -> ZBTB33:CDH1 gene
Compartment: nucleoplasm
ZBTB33 (Kaiso), a bifunctional Cys(2)His(2) zinc finger transcriptional repressor that binds to both methylated CpG (mCpG) sites and a specific nonmethylated DNA motif (TCCTGCNA) in target gene loci, binds to the promoter region of the CDH1 (E-cadherin) gene (Buck-Koehntop et al. 2012; Jones et al. 2012; Jones et al. 2014). Methylation of the CDH1 gene promoter DNA may be a prerequisite for ZBTB33 binding (Buck-Koehntop et al. 2012, Jones et al. 2014).
Where:
  ZBTB33:CDH1 gene = complex of CDH1 gene, ZBTB33
References, PMID: 24570268, 22974583, 22949637
Next: step 41

Step 41. ZBTB33 represses CDH1 gene transcription
Equation: CDH1 gene [nucleoplasm] -> CDH1 mRNA [cytosol]
Negative regulators: ZBTB33:CDH1 gene [nucleoplasm] (active unit: ZBTB33)
ZBTB33 (Kaiso) negatively regulates CDH1 (E-cadherin) gene transcription (Jones et al. 2012, Jones et al. 2014, Tian et al. 2022). Knockdown of ZBTB33 by siRNA in prostate cancer cells leads to upregulation of CDH1 levels (Jones et al. 2012, Jones et al. 2014). AKT1-mediated phosphorylation of ZBTB33 at threonine residue T606 was reported to lead to accumulation of ZBTB33 in the cytosol, relieving ZBTB33-mediated repression of the CDH1 gene (Tian et al. 2022).
References, PMID: 24570268, 35851744, 22974583

Step 42. ERKs phosphorylate MCRIP1
Equation: MCRIP1 + 2 ATP -> 2 ADP + p-S21.T30-MCRIP1
Compartment: nucleoplasm
Enzyme or catalyst: p-T,Y MAPK monomers and dimers, protein serine/threonine kinase activity (EC 2.7.11.-)
Activated MAPKs (ERKs) phosphorylate MCRIP1 on conserved residues serine 21 (S21) and threonine 30 (T30), which negatively impacts binding of MCRIP1 to CTBP1 (Ichikawa et al. 2015).
Where:
  p-S21.T30-MCRIP1: with O-phospho-L-serine at 21, O-phospho-L-threonine at 30
References, PMID: 25728771

Participating genes (63): CDH1, CTBP1, CTBP2, DNTTIP1, EED, EZH2, FOXQ1, H2AB1, H2AC14, H2AC18, H2AC20, H2AC4, H2AC6, H2AC7, H2AJ, H2AX, H2AZ2, H2BC1, H2BC11, H2BC12, H2BC12L, H2BC13, H2BC14, H2BC15, H2BC17, H2BC21, H2BC26, H2BC3, H2BC4, H2BC5, H2BC9, H3-3A, H3C1, H3C15, H4C1, HDAC1, HDAC2, KDM1A, KMT5A, MAPK1, MAPK3, MCRIP1, MPHOSPH8, PKM, RBBP4, RBBP7, SIRT1, SMARCA4, SNAI1, SNAI2, SUZ12, TCF12, TCF3, TGIF2, TLE1, TWIST1, TWIST2, WT1, ZBTB33, ZEB1, ZEB2, ZMYM2, ZNF217